Compound: 5-(5-Phospho-D-ribosylaminoformimino)-1-(5-phosphoribosyl)-imidazole-4-carboxamide
KEGG compound C04896
Also called: N-(5'-Phospho-D-ribosylformimino)-5-amino-1-(5''-phospho-D-ribosyl)-4-imidazolecarboxamide; N-(5'-Phosphoribosylformimino)-5-amino-1-(5''-phosphoribosyl)-4-imidazolecarboxamide; Phosphoribosyl-formimino-AICAR-phosphate; 1-(5-Phosphoribosyl)-5-[(5-phosphoribosylamino)methylideneamino]imidazole-4-carboxamide; 1-(5-Phospho-beta-D-ribosyl)-5-[(5-phospho-beta-D-ribosylamino)methylideneamino]imidazole-4-carboxamide

[Properties]
Formula: C15H25N5O15P2
Exact mass: 577.0822
Mol weight: 577.33

[Reactions]
Phosphoribosyl-AMP + H2O <=> 5-(5-Phospho-D-ribosylaminoformimino)-1-(5-phosphoribosyl)-imidazole-4-carboxamide (R04037, EC 3.5.4.19)
5-(5-Phospho-D-ribosylaminoformimino)-1-(5-phosphoribosyl)-imidazole-4-carboxamide <=> N-(5'-Phospho-D-1'-ribulosylformimino)-5-amino-1-(5''-phospho-D-ribosyl)-4-imidazolecarboxamide (R04640, EC 5.3.1.16)

[Pathways]
Histidine metabolism (map00340)
Metabolic pathways (map01100)
Biosynthesis of secondary metabolites (map01110)
Biosynthesis of amino acids (map01230)

[Modules]
Histidine biosynthesis, PRPP => histidine (M00026)

[Cross-references]
PubChem: 7447
ChEBI: 18302
PDB-CCD: GUO[PDBj]
J-GLOBAL: J574.865H
